Pathway for the transduction of mechanical signals that regulate SmMHC expression and the interaction of this pathway with the IL-13-activated signaling pathway
Mechanical stimuli and IL-13 interact at integrin adhesion complexes to regulate expression of smooth muscle myosin heavy chain in airway smooth muscle tissue. Leena P. Desai, et al. Am J Physiol Lung Cell Mol Physiol. 2011 Sep;301(3):L275-L284. PMC3174741, F6

Schematic diagram of the pathway for the transduction of mechanical signals that regulate SmMHC expression and the interaction of this pathway with the IL-13-activated signaling pathway. The IPP complex (ILK/PINCH/α-parvin) localizes to integrin adhesion junctions and mediates the PI3-kinase-dependent activation of Akt. Activated Akt inhibits the translocation of serum response factor (SRF) to the nucleus (red bar) and prevents the expression of smooth muscle myosin heavy chain (SmMHC). Mechanical load imposed on the smooth muscle inhibits Akt activation (red bar) and promotes the nuclear localization of SRF and the expression of SmMHC. Activation of the IL-13 receptor stimulates PI3-kinase and Akt activation, which inhibits SmMHC expression and opposes the effects of mechanical load.
